Organism: Homo sapiens
Source: PhosphoSitePlus regulatory sites

Modified sites with a known effect (2):
- Y180 phosphorylation: ETVVIALyDYQTNDP | domain SH3_1 | function: phosphorylation; enzymatic activity, induced | process: signaling pathway regulation | note: autophosphorylation at Y180 | PMID 31196981
- Y512 phosphorylation: RFVLDDQyTSSTGTK | domain PK_Tyr_Ser-Thr | function: activity, induced; phosphorylation; enzymatic activity, induced | process: signaling pathway regulation | note: autophosphorylation at Y180 | PMID 31196981; 9312162

Protein: ITK (IL2 inducible T cell kinase)
Protein type: EC 2.7.10.2; KINASE; Kinase, protein; Protein kinase, TK; Protein kinase, tyrosine (non-receptor)
UniProt: Q08881
